One subsystem of iAM_Pb448, a genome-scale metabolic model of Plasmodium berghei: 6 reactions and 7 genes.
The model file names no subsystems; reactions are grouped by the subsystem or pathway that their identifiers have in BiGG, VMH, KEGG or MetaCyc, so a group may be only a fragment of its pathway.

1. Glutathione-disulfide reductase (NADP), chloroplast, EC 1.8.1.7
   Oxidized glutathione + H+ + NADPH ⇌ 2 Reduced glutathione + NADP+  (chloroplast)
   Genes: PBANKA_082470 or PBANKA_102340

2. Glutamine synthetase, EC 6.3.1.2
   ATP + L-Glutamate + Ammonium → ADP + L-Glutamine + H+ + Phosphate  (cytosol)
   Genes: PBANKA_082350

3. Glutamate synthase  NADH2, EC 1.4.1.14
   2-Oxoglutarate + L-Glutamine + H+ + NADH → 2 L-Glutamate + NAD+  (cytosol)
   Genes: PBANKA_100950

4. Glutamate dehydrogenase  NAD, EC 1.4.1.3, 1.4.1.2, 1.4.1.4
   L-Glutamate + H2O + NAD+ ⇌ 2-Oxoglutarate + H+ + NADH + Ammonium  (cytosol)
   Genes: PBANKA_122820

5. Glutamate dehydrogenase (NADP), EC 1.4.1.13, 1.4.1.3, 1.4.1.4
   L-Glutamate + H2O + NADP+ ⇌ 2-Oxoglutarate + H+ + NADPH + Ammonium  (cytosol)
   Genes: PBANKA_101400 or PBANKA_102620

6. Glutamate synthase (NADPH), EC 1.4.1.13
   2-Oxoglutarate + L-Glutamine + H+ + NADPH → 2 L-Glutamate + NADP+  (cytosol)
   Genes: PBANKA_100950

Subsystem: Glutamate metabolism